GDP-L-galactose biosynthesis

Source: MetaCyc pathway diagram

Processes:
1. GDP-α-D-mannose <=> GDP-β-L-galactose
   catalysed by: GDP-mannose 3,5-epimerase 1 (needs or is activated by NADP+, NAD+) (inhibited by GDP); GDP-D-mannose-3,5-epimerase (needs or is activated by NAD+, NADP+) (inhibited by L-ascorbate, L-galactono-1,4-lactone, NADPH, GDP, NADH, GDP-α-D-glucose, GDP-L-fucose)
2. GDP-α-D-mannose => GDP-β-L-gulose

Identifier: PWY-5115
